tRNA-uridine 2-thiolation (thermophilic bacteria)

5 reactions in ModelSEED biochemistry, ordered through shared intermediates.

1. ATP:[ThiS] adenylyltransferase (rxn25839): ATP + H+ + Thi-S <=> PPi + Adenylated-ThiS-Proteins. EC 2.7.7.73, 2.7.7.M15
2. unnamed reaction (rxn44355): C15812 + Adenylated-ThiS-Proteins + Donor-H2 <=> AMP + H+ + Acceptor + L-Cysteine-Desulfurases + Thiocarboxyadenylated-ThiS-Proteins. EC 2.8.1.M3
3. IscS (rxn26037): L-Cysteine + L-Cysteine-Desulfurases <=> L-Alanine + H+ + Persulfurated-L-cysteine-desulfurases. EC 2.8.1.7
4. L-cysteine:[enzyme cysteine] sulfurtransferase (rxn42413): L-Cysteine + L-Cysteine-Desulfurases <=> L-Alanine + C15812
5. unnamed reaction (rxn44709): H2O + ATP + Thiocarboxyadenylated-ThiS-Proteins + tRNA-containing-5Me-uridine54 <=> PPi + AMP + H+ + Thi-S + 5-Methyl-2-thiouracil54-in-tRNA. EC 2.8.1.15

Classes: Nucleic Acid Processing; Macromolecule Modification

Contains: L-alanine biosynthesis III